HAMLET effect on cell death and mitochondrial respiration in colorectal cancer cell lines with KRAS/BRAF mutations
HAMLET effect on cell death and mitochondrial respiration in colorectal cancer cell lines with KRAS/BRAF mutations. Justas Žilinskas, et al. J Cancer Res Clin Oncol. 2023;149(11):8619-8630. PMC10374481, F7

Mechanism of this study illustrating suppression of apoptosis and HAMLET targets. EGFR and its related proteins are involved in cell signaling pathways that control cell division and survival. EGFR-related RAF and RAS gene mutations cause proteins to produce higher than normal amounts in CRC. HAMLET inhibits oncogenic Ras and Braf activity which causes tumor death (Ho et al. , ). KRAS/BRAF mutational status is also implicated in mitochondrial activity of CRC cancer (Rebane-Klemm et al. ). The relationship between HAMLET, RAS/RAF gene mutations and mitochondrial phenotype suggests that HAMLET affects cells through mitochondria depending on their activity. HAMLET is also known to activate apoptosis-like death mechanisms via intrinsic pathways (Boekema et al. 2015). However, APAF-1, an apoptotic protease activating factor that activates apoptosis, does not change after HAMLET treatment, and an increase of XIAP, one of the apoptosis-inhibiting proteins, shows that HAMLET does not cause canonical intrinsic pathway apoptosis. Up-regulation of BIRC3 (IAP2) also suggests that HAMLET treatment inhibits apoptosis in the extrinsic pathway as well, again showing that HAMLET causes cell death in a complex, non-apoptotic way which cannot be directly associated with KRAS or BRAF mutation

Candidate Homo sapiens genes, from OCR of the figure and alias matching: BIRC3, BID, BAX, APAF1, XIAP, EGFR
